EC 1.5.1.5: methylenetetrahydrofolate dehydrogenase (NADP(+)) (part 1 of 2)

Class: Oxidoreductases (EC 1.-.-.-) > Acting on the CH-NH group of donors (EC 1.5.-.-) > With NAD(+) or NADP(+) as acceptor (EC 1.5.1.-)
Reaction catalysed:
- (6R)-5,10-methylene-5,6,7,8-tetrahydrofolate + NADP(+) = (6R)-5,10-methenyltetrahydrofolate + NADPH
Rhea reactions: (6R)-5,10-methylene-5,6,7,8-tetrahydrofolate + NADP(+) = (6R)-5,10-methenyltetrahydrofolate + NADPH (RHEA:22812)
Cofactors recorded on its proteins: Mg(2+) (4)
Pathways recorded on its proteins:
- One-carbon metabolism; tetrahydrofolate interconversion (817)
- One-carbon metabolism; formaldehyde degradation; formate from formaldehyde (H(4)MPT route) (1)

Swiss-Prot proteins (818 in 769 organisms):
- Acaryochloris marina (strain MBIC 11017): folD (B0C3J3)
- Acetivibrio thermocellus (strain ATCC 27405 / DSM 1237 / JCM 9322 / NBRC 103400 / NCIMB 10682 / NRRL B-4536 / VPI 7372) (Clostridium thermocellum): folD (A3DEE6)
- Acholeplasma laidlawii (strain PG-8A): folD (A9NE96)
- Acidiphilium cryptum (strain JF-5): folD (A5G1W5)
- Acidithiobacillus ferrooxidans (strain ATCC 23270 / DSM 14882 / CIP 104768 / NCIMB 8455) (Ferrobacillus ferrooxidans (strain ATCC 23270)): folD (B7JBX9)
- Acidithiobacillus ferrooxidans (strain ATCC 53993 / BNL-5-31) (Leptospirillum ferrooxidans (ATCC 53993)): folD (B5EJA0)
- Acidobacterium capsulatum (strain ATCC 51196 / DSM 11244 / BCRC 80197 / JCM 7670 / NBRC 15755 / NCIMB 13165 / 161): folD (C1F683)
- Acidothermus cellulolyticus (strain ATCC 43068 / DSM 8971 / 11B): folD (A0LRU9)
- Acidovorax ebreus (strain TPSY) (Diaphorobacter sp. (strain TPSY)): folD (B9MIU6)
- Acidovorax sp. (strain JS42): folD (A1W7S2)
- Acinetobacter baumannii (strain ATCC 17978 / DSM 105126 / CIP 53.77 / LMG 1025 / NCDC KC755 / 5377): folD (A3M846)
- Acinetobacter baylyi (strain ATCC 33305 / BD413 / ADP1): folD1 (Q6F9E6), folD2 (Q6F8N7)
- Actinobacillus pleuropneumoniae serotype 3 (strain JL03): folD (B0BPI2)
- Actinobacillus pleuropneumoniae serotype 5b (strain L20): folD (A3N0Q7)
- Actinobacillus pleuropneumoniae serotype 7 (strain AP76): folD (B3GXP3)
- Actinobacillus succinogenes (strain ATCC 55618 / DSM 22257 / CCUG 43843 / 130Z): folD (A6VMD8)
- Aeromonas hydrophila subsp. hydrophila (strain ATCC 7966 / DSM 30187 / BCRC 13018 / CCUG 14551 / JCM 1027 / KCTC 2358 / NCIMB 9240 / NCTC 8049): folD (A0KJD4)
- Aeromonas salmonicida (strain A449): folD (A4SNM0)
- Afipia carboxidovorans (strain ATCC 49405 / DSM 1227 / KCTC 32145 / OM5) (Oligotropha carboxidovorans): folD (B6JAU5)
- Agathobacter rectalis (strain ATCC 33656 / DSM 3377 / JCM 17463 / KCTC 5835 / VPI 0990) (Eubacterium rectale): folD (C4ZBG7)
- Agrobacterium fabrum (strain C58 / ATCC 33970) (Agrobacterium tumefaciens (strain C58)): folD (Q8UHU0)
- Akkermansia muciniphila (strain ATCC BAA-835 / DSM 22959 / JCM 33894 / BCRC 81048 / CCUG 64013 / CIP 107961 / Muc): folD (B2UM17)
- Albidiferax ferrireducens (strain ATCC BAA-621 / DSM 15236 / T118) (Rhodoferax ferrireducens): folD (Q21WC0)
- Alcanivorax borkumensis (strain ATCC 700651 / DSM 11573 / NCIMB 13689 / SK2): folD (Q0VQ92)
- Aliarcobacter butzleri (strain RM4018) (Arcobacter butzleri): folD (A8ESH8)
- Aliivibrio fischeri (strain ATCC 700601 / ES114) (Vibrio fischeri): folD (Q5E3Y1)
- Aliivibrio fischeri (strain MJ11) (Vibrio fischeri): folD (B5FG69)
- Aliivibrio salmonicida (strain LFI1238) (Vibrio salmonicida (strain LFI1238)): folD (B6EIM4)
- Alkalilimnicola ehrlichii (strain ATCC BAA-1101 / DSM 17681 / MLHE-1): folD (Q0AB42)
- Alkaliphilus metalliredigens (strain QYMF): folD (A6TPR4)
- Alkaliphilus oremlandii (strain OhILAs) (Clostridium oremlandii (strain OhILAs)): folD (A8MKZ5)
- Alteromonas mediterranea (strain DSM 17117 / CIP 110805 / LMG 28347 / Deep ecotype): folD (B4RV70)
- Amoebophilus asiaticus (strain 5a2): folD (B3ESU1)
- Anaeromyxobacter dehalogenans (strain 2CP-C): folD (Q2IQE1)
- Anaeromyxobacter sp. (strain Fw109-5): folD (A7HDC5)
- Anaplasma marginale (strain St. Maries): folD (Q5PBL6)
- Anaplasma phagocytophilum (strain HZ): folD (Q2GLF2)
- Anoxybacillus flavithermus (strain DSM 21510 / WK1): folD (B7GHF9)
- Aquifex aeolicus (strain VF5): folD (O67736)
- Arabidopsis thaliana (Mouse-ear cress): FOLD1 (A2RVV7), FOLD2 (Q9LHH7), FOLD3 (O65269), FOLD4 (O65271)
- Aromatoleum aromaticum (strain DSM 19018 / LMG 30748 / EbN1) (Azoarcus sp. (strain EbN1)): folD (Q5P922)
- Arthrobacter globiformis: folD (Q9AGP6)
- Arthrobacter sp. (strain FB24): folD (A0JTZ0)
- Azoarcus olearius: folD (A1K589)
- Azobacteroides pseudotrichonymphae genomovar. CFP2: folD (B6YRQ9)
- Azorhizobium caulinodans (strain ATCC 43989 / DSM 5975 / JCM 20966 / LMG 6465 / NBRC 14845 / NCIMB 13405 / ORS 571): folD (A8I5P5)
- Azotobacter vinelandii (strain DJ / ATCC BAA-1303): folD (C1DHE7)
- Bacillus anthracis: folD (Q81M50)
- Bacillus anthracis (strain A0248): folD (C3P7W0)
- Bacillus anthracis (strain CDC 684 / NRRL 3495): folD (C3LJV5)
- Bacillus cereus (strain 03BB102): folD (C1ERQ4)
- Bacillus cereus (strain AH187): folD (B7HNU4)
- Bacillus cereus (strain AH820): folD (B7JM32)
- Bacillus cereus (strain ATCC 10987 / NRS 248): folD (Q731B2)
- Bacillus cereus (strain ATCC 14579 / DSM 31 / CCUG 7414 / JCM 2152 / NBRC 15305 / NCIMB 9373 / NCTC 2599 / NRRL B-3711): folD (Q818R5)
- Bacillus cereus (strain B4264): folD (B7HB52)
- Bacillus cereus (strain G9842): folD (B7IXH2)
- Bacillus cereus (strain Q1): folD (B9IXH4)
- Bacillus cereus (strain ZK / E33L): folD (Q635A3)
- Bacillus cytotoxicus (strain DSM 22905 / CIP 110041 / 391-98 / NVH 391-98): folD (A7GSJ9)
- Bacillus licheniformis (strain ATCC 14580 / DSM 13 / JCM 2505 / CCUG 7422 / NBRC 12200 / NCIMB 9375 / NCTC 10341 / NRRL NRS-1264 / Gibson 46): folD (Q65HI8)
- Bacillus mycoides (strain KBAB4) (Bacillus weihenstephanensis): folD (A9VGW3)
- Bacillus pumilus (strain SAFR-032): folD (A8FF15)
- Bacillus subtilis (strain 168): folD (P54382)
- Bacillus thuringiensis (strain Al Hakam): folD (A0RIH3)
- Bacillus thuringiensis subsp. konkukian (strain 97-27): folD (Q6HDY4)
- Bacillus velezensis (strain DSM 23117 / BGSC 10A6 / LMG 26770 / FZB42) (Bacillus amyloliquefaciens subsp. plantarum): folD (A7Z6J9)
- Bacteroides fragilis (strain ATCC 25285 / DSM 2151 / CCUG 4856 / JCM 11019 / LMG 10263 / NCTC 9343 / Onslow / VPI 2553 / EN-2): folD (Q5LAX0)
- Bacteroides fragilis (strain YCH46): folD (Q64RB7)
- Bacteroides thetaiotaomicron (strain ATCC 29148 / DSM 2079 / JCM 5827 / CCUG 10774 / NCTC 10582 / VPI-5482 / E50): folD (Q8A7B8)
- Bartonella bacilliformis (strain ATCC 35685 / KC583 / Herrer 020/F12,63): folD (A1URL6)
- Bartonella henselae (strain ATCC 49882 / DSM 28221 / CCUG 30454 / Houston 1) (Rochalimaea henselae): folD (Q6G4F1)
- Bartonella quintana (strain Toulouse) (Rochalimaea quintana): folD (Q6G0I9)
- Bartonella tribocorum (strain DSM 28219 / CCUG 45778 / CIP 105476 / IBS 506): folD (A9IQD2)
- Baumannia cicadellinicola subsp. Homalodisca coagulata: folD (Q1LTX1)
- Bdellovibrio bacteriovorus (strain ATCC 15356 / DSM 50701 / NCIMB 9529 / HD100): folD (Q6MI74)
- Bifidobacterium adolescentis (strain ATCC 15703 / DSM 20083 / NCTC 11814 / E194a): folD (A1A171)
- Bifidobacterium animalis subsp. lactis (strain AD011): folD (B8DUV2)
- Bifidobacterium longum (strain DJO10A): folD (B3DSS3)
- Bifidobacterium longum (strain NCC 2705): folD (Q8G5L6)
- Bifidobacterium longum subsp. infantis (strain ATCC 15697 / DSM 20088 / JCM 1222 / NCTC 11817 / S12): folD (B7GT00)
- Blochmanniella floridana: folD (Q7VRB3)
- Blochmanniella pennsylvanica (strain BPEN): folD (Q493A0)
- Bordetella avium (strain 197N): folD (Q2L1G0)
- Bordetella bronchiseptica (strain ATCC BAA-588 / NCTC 13252 / RB50) (Alcaligenes bronchisepticus): folD (Q7WJG1)
- Bordetella parapertussis (strain 12822 / ATCC BAA-587 / NCTC 13253): folD1 (Q7WAC0), folD2 (Q7W4Z7)
- Bordetella pertussis (strain Tohama I / ATCC BAA-589 / NCTC 13251): folD1 (Q7VZC8), folD2 (Q7VVW3)
- Bordetella petrii (strain ATCC BAA-461 / DSM 12804 / CCUG 43448 / CIP 107267 / Se-1111R): folD (A9ISZ5)
- Borrelia garinii subsp. bavariensis (strain ATCC BAA-2496 / DSM 23469 / PBi) (Borreliella bavariensis): folD (Q662Y6)
- Borreliella afzelii (strain PKo) (Borrelia afzelii): folD (Q0SPD8)
- Borreliella burgdorferi (strain ATCC 35210 / DSM 4680 / CIP 102532 / B31) (Borrelia burgdorferi): folD (O51057)
- Borreliella burgdorferi (strain ZS7) (Borrelia burgdorferi): folD (B7J0W5)
- Brachyspira hyodysenteriae (strain ATCC 49526 / WA1): folD (C0R292)
- Bradyrhizobium diazoefficiens (strain JCM 10833 / BCRC 13528 / IAM 13628 / NBRC 14792 / USDA 110): folD (Q89WX9)
- Bradyrhizobium sp. (strain BTAi1 / ATCC BAA-1182): folD (A5E8S0)
- Bradyrhizobium sp. (strain ORS 278): folD (A4YK09)
- Brevibacillus brevis (strain 47 / JCM 6285 / NBRC 100599): folD (C0ZC05)
- Brucella abortus (strain 2308): folD (Q2YL33)
- Brucella abortus (strain S19): folD (B2SAP4)
- Brucella abortus biovar 1 (strain 9-941): folD (Q578R0)
- Brucella anthropi (strain ATCC 49188 / DSM 6882 / CCUG 24695 / JCM 21032 / LMG 3331 / NBRC 15819 / NCTC 12168 / Alc 37) (Ochrobactrum anthropi): folD (A6X610)
- Brucella canis (strain ATCC 23365 / NCTC 10854 / RM-666): folD (A9MC67)
- Brucella melitensis biotype 1 (strain ATCC 23456 / CCUG 17765 / NCTC 10094 / 16M): folD (Q8YCL8)
- Brucella melitensis biotype 2 (strain ATCC 23457): folD (C0RLT3)
- Brucella ovis (strain ATCC 25840 / 63/290 / NCTC 10512): folD (A5VV73)
- Brucella suis (strain ATCC 23445 / NCTC 10510): folD (A9WZ75)
- Brucella suis biovar 1 (strain 1330): folD (Q8FVP6)
- Buchnera aphidicola subsp. Acyrthosiphon pisum (strain APS) (Acyrthosiphon pisum symbiotic bacterium): folD (P57557)
- Buchnera aphidicola subsp. Baizongia pistaciae (strain Bp): folD (Q89A92)
- Buchnera aphidicola subsp. Cinara cedri (strain Cc): folD (Q057D7)
- Buchnera aphidicola subsp. Schizaphis graminum (strain Sg): folD (Q8K979)
- Burkholderia ambifaria (strain ATCC BAA-244 / DSM 16087 / CCUG 44356 / LMG 19182 / AMMD) (Burkholderia cepacia (strain AMMD)): folD (Q0BDP0)
- Burkholderia ambifaria (strain MC40-6): folD (B1YT42)
- Burkholderia cenocepacia (strain ATCC BAA-245 / DSM 16553 / LMG 16656 / NCTC 13227 / J2315 / CF5610) (Burkholderia cepacia (strain J2315)): folD (B4EDU1)
- Burkholderia cenocepacia (strain HI2424): folD (A0K8R4)
- Burkholderia lata (strain ATCC 17760 / DSM 23089 / LMG 22485 / NCIMB 9086 / R18194 / 383): folD (Q39ES6)
- Burkholderia mallei (strain ATCC 23344): folD (Q62IX5)
- Burkholderia mallei (strain NCTC 10229): folD (A2SAQ8)
- Burkholderia mallei (strain NCTC 10247): folD (A3MLB7)
- Burkholderia mallei (strain SAVP1): folD (A1V5P2)
- Burkholderia multivorans (strain ATCC 17616 / 249): folD (A9AGS9)
- Burkholderia orbicola (strain AU 1054): folD (Q1BHV3)
- Burkholderia orbicola (strain MC0-3): folD (B1JV19)
- Burkholderia pseudomallei (strain 1106a): folD (A3NX53)
- Burkholderia pseudomallei (strain 1710b): folD (Q3JQL8)
- Burkholderia pseudomallei (strain 668): folD (A3NBC0)
- Burkholderia pseudomallei (strain K96243): folD (Q63SL6)
- Burkholderia thailandensis (strain ATCC 700388 / DSM 13276 / CCUG 48851 / CIP 106301 / E264): folD (Q2SXF8)
- Burkholderia vietnamiensis (strain G4 / LMG 22486) (Burkholderia cepacia (strain R1808)): folD (A4JG19)
- Caldanaerobacter subterraneus subsp. tengcongensis (strain DSM 15242 / JCM 11007 / NBRC 100824 / MB4) (Thermoanaerobacter tengcongensis): folD (Q8RAD0)
- Caldicellulosiruptor saccharolyticus (strain ATCC 43494 / DSM 8903 / Tp8T 6331): folD (A4XLE0)
- Callithrix jacchus (White-tufted-ear marmoset) (Simia Jacchus): MTHFD2L (F6ZFR0)
- Campylobacter concisus (strain 13826): folD (A7ZCH3)
- Campylobacter curvus (strain 525.92): folD (A7GXK2)
- Campylobacter fetus subsp. fetus (strain 82-40): folD (A0RQ49)
- Campylobacter hominis (strain ATCC BAA-381 / DSM 21671 / CCUG 45161 / LMG 19568 / NCTC 13146 / CH001A): folD (A7I254)
- Campylobacter jejuni (strain RM1221): folD (Q5HUU1)
- Campylobacter jejuni subsp. doylei (strain ATCC BAA-1458 / RM4099 / 269.97): folD (A7H3N3)
- Campylobacter jejuni subsp. jejuni serotype O:2 (strain ATCC 700819 / NCTC 11168): folD (Q0PA35)
- Campylobacter jejuni subsp. jejuni serotype O:23/36 (strain 81-176): folD (A1VZJ8)
- Campylobacter jejuni subsp. jejuni serotype O:6 (strain 81116 / NCTC 11828): folD (A8FLR4)
- Carboxydothermus hydrogenoformans (strain ATCC BAA-161 / DSM 6008 / Z-2901): folD (Q3AAY6)
- Caulobacter sp. (strain K31): folD (B0T3F7)
- Caulobacter vibrioides (strain ATCC 19089 / CIP 103742 / CB 15) (Caulobacter crescentus): folD (Q9A8Y0)
- Caulobacter vibrioides (strain NA1000 / CB15N) (Caulobacter crescentus): folD (B8H4A3)
- Cellvibrio japonicus (strain Ueda107) (Pseudomonas fluorescens subsp. cellulosa): folD (B3PHG5)
- Cenarchaeum symbiosum (strain A): folD (A0RTU3)
- Cereibacter sphaeroides (strain ATCC 17023 / DSM 158 / JCM 6121 / CCUG 31486 / LMG 2827 / NBRC 12203 / NCIMB 8253 / ATH 2.4.1.) (Rhodobacter sphaeroides): folD (Q3J049)
- Cereibacter sphaeroides (strain ATCC 17025 / ATH 2.4.3) (Rhodobacter sphaeroides): folD (A4WQ13)
- Cereibacter sphaeroides (strain ATCC 17029 / ATH 2.4.9) (Rhodobacter sphaeroides): folD (A3PM50)
- Cereibacter sphaeroides (strain KD131 / KCTC 12085) (Rhodobacter sphaeroides): folD (B9KLK2)
- Chelativorans sp. (strain BNC1): folD (Q11M18)
- Chlamydia abortus (strain DSM 27085 / S26/3) (Chlamydophila abortus): folD (Q5L644)
- Chlamydia caviae (strain ATCC VR-813 / DSM 19441 / 03DC25 / GPIC) (Chlamydophila caviae): folD (Q823G2)
- Chlamydia felis (strain Fe/C-56) (Chlamydophila felis): folD (Q254F7)
- Chlamydia muridarum (strain MoPn / Nigg): folD (Q9PKW1)
- Chlamydia pneumoniae (Chlamydophila pneumoniae): folD (Q9Z8K3)
- Chlamydia trachomatis serovar A (strain ATCC VR-571B / DSM 19440 / HAR-13): folD (Q3KMU3)
- Chlamydia trachomatis serovar D (strain ATCC VR-885 / DSM 19411 / UW-3/Cx): folD (O84081)
- Chlamydia trachomatis serovar L2 (strain ATCC VR-902B / DSM 19102 / 434/Bu): folD (B0B9I6)
- Chlamydia trachomatis serovar L2b (strain UCH-1/proctitis): folD (B0BB65)
- Chlorobium chlorochromatii (strain CaD3): folD (Q3ASI0)
- Chlorobium limicola (strain DSM 245 / NBRC 103803 / 6330): folD (B3ECA6)
- Chlorobium luteolum (strain DSM 273 / BCRC 81028 / 2530) (Pelodictyon luteolum): folD (Q3B4E2)
- Chlorobium phaeobacteroides (strain BS1): folD (B3EJG9)
- Chlorobium phaeobacteroides (strain DSM 266 / SMG 266 / 2430): folD (A1BF67)
- Chlorobium phaeovibrioides (strain DSM 265 / 1930) (Prosthecochloris vibrioformis (strain DSM 265)): folD (A4SER8)
- Chloroflexus aggregans (strain MD-66 / DSM 9485): folD (B8GC39)
- Chloroflexus aurantiacus (strain ATCC 29364 / DSM 637 / Y-400-fl): folD (B9LD23)
- Chloroflexus aurantiacus (strain ATCC 29366 / DSM 635 / J-10-fl): folD (A9WJ10)
- Chloroherpeton thalassium (strain ATCC 35110 / GB-78): folD (B3QUL4)
- Christiangramia forsetii (strain DSM 17595 / CGMCC 1.15422 / KT0803) (Gramella forsetii): folD (A0M554)
- Chromobacterium violaceum (strain ATCC 12472 / DSM 30191 / JCM 1249 / CCUG 213 / NBRC 12614 / NCIMB 9131 / NCTC 9757 / MK): folD (Q7NWQ6)
- Chromohalobacter israelensis (strain ATCC BAA-138 / DSM 3043 / CIP 106854 / NCIMB 13768 / 1H11) (Chromohalobacter salexigens): folD (Q1QVV9)
- Citrobacter koseri (strain ATCC BAA-895 / CDC 4225-83 / SGSC4696): folD (A8AJS4)
- Clavibacter michiganensis subsp. michiganensis (strain NCPPB 382): folD (A5CU17)
- Clavibacter sepedonicus (Clavibacter michiganensis subsp. sepedonicus): folD (B0RDR2)
- Clostridioides difficile (strain 630) (Peptoclostridium difficile): folD (Q189R8)
- Clostridium acetobutylicum (strain ATCC 824 / DSM 792 / JCM 1419 / IAM 19013 / LMG 5710 / NBRC 13948 / NRRL B-527 / VKM B-1787 / 2291 / W): folD (Q97HC9)
- Clostridium beijerinckii (strain ATCC 51743 / NCIMB 8052) (Clostridium acetobutylicum): folD (A6LU44)
- Clostridium botulinum (strain 657 / Type Ba4): folD (C3KT80)
- Clostridium botulinum (strain ATCC 19397 / Type A): folD (A7FT56)
- Clostridium botulinum (strain Alaska E43 / Type E3): folD (B2V4R7)
- Clostridium botulinum (strain Eklund 17B / Type B): folD (B2TRN5)
- Clostridium botulinum (strain Hall / ATCC 3502 / NCTC 13319 / Type A): folD (A5I112)
- Clostridium botulinum (strain Kyoto / Type A2): folD (C1FKP7)
- Clostridium botulinum (strain Langeland / NCTC 10281 / Type F): folD (A7GCL0)
- Clostridium botulinum (strain Loch Maree / Type A3): folD (B1KZC8)
- Clostridium botulinum (strain Okra / Type B1): folD (B1IIW9)
- Clostridium kluyveri (strain ATCC 8527 / DSM 555 / NBRC 12016 / NCIMB 10680 / K1): folD (A5N5B5)
- Clostridium novyi (strain NT): folD (A0Q0A0)
- Clostridium perfringens (strain 13 / Type A): folD (Q8XJD7)
- Clostridium perfringens (strain ATCC 13124 / DSM 756 / JCM 1290 / NCIMB 6125 / NCTC 8237 / Type A): folD (Q0TPD4)
- Clostridium perfringens (strain SM101 / Type A): folD (Q0SS01)
- Clostridium tetani (strain Massachusetts / E88): folD (Q894G6)
- Colwellia psychrerythraea (strain 34H / ATCC BAA-681) (Vibrio psychroerythus): folD1 (Q47ZE0), folD2 (Q47XL6)
- Coprothermobacter proteolyticus (strain ATCC 35245 / DSM 5265 / OCM 4 / BT): folD (B5Y9D1)
- Corynebacterium aurimucosum (strain ATCC 700975 / DSM 44827 / CIP 107346 / CN-1) (Corynebacterium nigricans): folD (C3PLA3)
- Corynebacterium diphtheriae (strain ATCC 700971 / NCTC 13129 / Biotype gravis): folD (Q6NIZ6)
- Corynebacterium efficiens (strain DSM 44549 / YS-314 / AJ 12310 / JCM 11189 / NBRC 100395): folD (Q8FRU9)
- Corynebacterium glutamicum (strain ATCC 13032 / DSM 20300 / JCM 1318 / BCRC 11384 / CCUG 27702 / LMG 3730 / NBRC 12168 / NCIMB 10025 / NRRL B-2784 / 534): folD (Q8NSM0)
- Corynebacterium glutamicum (strain R): folD (A4QBY8)
- Corynebacterium jeikeium (strain K411): folD (Q4JTI3)
- Coxiella burnetii (strain CbuG_Q212) (Coxiella burnetii (strain Q212)): folD (B6J1Z2)
- Coxiella burnetii (strain CbuK_Q154) (Coxiella burnetii (strain Q154)): folD (B6J5U6)
- Coxiella burnetii (strain Dugway 5J108-111): folD (A9KGQ5)
- Coxiella burnetii (strain RSA 331 / Henzerling II): folD (A9NB47)
- Coxiella burnetii (strain RSA 493 / Nine Mile phase I): folD (Q83EK7)
- Crocosphaera subtropica (strain ATCC 51142 / BH68) (Cyanothece sp. (strain ATCC 51142)): folD (B1WRW8)
- Cronobacter sakazakii (strain ATCC BAA-894) (Enterobacter sakazakii): folD (A7MJZ6)
- Cupriavidus metallidurans (strain ATCC 43123 / DSM 2839 / NBRC 102507 / CH34) (Ralstonia metallidurans): folD (Q1LP48)
- Cupriavidus necator (strain ATCC 17699 / DSM 428 / KCTC 22496 / NCIMB 10442 / H16 / Stanier 337) (Ralstonia eutropha): folD (Q0KBW5)
- Cupriavidus pinatubonensis (strain JMP 134 / LMG 1197) (Cupriavidus necator (strain JMP 134)): folD (Q472L4)
- Cupriavidus taiwanensis (strain DSM 17343 / BCRC 17206 / CCUG 44338 / CIP 107171 / LMG 19424 / R1) (Ralstonia taiwanensis (strain LMG 19424)): folD (B3R4L6)
- Cutibacterium acnes (strain DSM 16379 / KPA171202) (Propionibacterium acnes): folD (Q6A6Z2)
- Cyanothece sp. (strain PCC 7425 / ATCC 29141): folD (B8HXS0)
- Cytophaga hutchinsonii (strain ATCC 33406 / DSM 1761 / CIP 103989 / NBRC 15051 / NCIMB 9469 / D465): folD (Q11UD1)
- Dechloromonas aromatica (strain RCB): folD (Q47IX6)
- Dehalococcoides mccartyi (strain ATCC BAA-2100 / JCM 16839 / KCTC 5957 / BAV1): folD (A5FRF1)
- Dehalococcoides mccartyi (strain ATCC BAA-2266 / KCTC 15142 / 195) (Dehalococcoides ethenogenes (strain 195)): folD1 (Q3Z8K6)
- Dehalococcoides mccartyi (strain CBDB1): folD (Q3ZX43)
- Deinococcus geothermalis (strain DSM 11300 / CIP 105573 / AG-3a): folD1 (Q1J118), folD2 (Q1J0I3)
- Deinococcus radiodurans (strain ATCC 13939 / DSM 20539 / JCM 16871 / CCUG 27074 / LMG 4051 / NBRC 15346 / NCIMB 9279 / VKM B-1422 / R1): folD (Q9RW02)
- Delftia acidovorans (strain DSM 14801 / SPH-1): folD (A9BWT7)
- Desulfatibacillum aliphaticivorans: folD (B8FLE5)
- Desulfitobacterium hafniense (strain Y51): folD1 (Q24ZZ6), folD2 (Q24UZ7)
- Desulforamulus reducens (strain ATCC BAA-1160 / DSM 100696 / MI-1) (Desulfotomaculum reducens): folD (A4J3F5)
- Desulforapulum autotrophicum (strain ATCC 43914 / DSM 3382 / VKM B-1955 / HRM2) (Desulfobacterium autotrophicum): folD (C0QAY0)
- Desulfosudis oleivorans (strain DSM 6200 / JCM 39069 / Hxd3) (Desulfococcus oleovorans): folD (A8ZTQ4)
- Desulfotalea psychrophila (strain LSv54 / DSM 12343): folD (Q6ALZ5)
- Desulfovibrio desulfuricans (strain ATCC 27774 / DSM 6949 / MB): folD (B8J466)
- Dichelobacter nodosus (strain VCS1703A): folD (A5EX57)
- Dictyoglomus thermophilum (strain ATCC 35947 / DSM 3960 / H-6-12): folD (B5YA73)
- Dictyoglomus turgidum (strain DSM 6724 / Z-1310): folD (B8E335)
- Dinoroseobacter shibae (strain DSM 16493 / NCIMB 14021 / DFL 12): folD (A8LIR3)
- Drosophila melanogaster (Fruit fly): pug (O96553)
- Ectopseudomonas mendocina (strain ymp) (Pseudomonas mendocina): folD1 (A4XTZ3), folD2 (A4XXZ2), folD3 (A4XY05)
- Edwardsiella ictaluri (strain 93-146): folD (C5B8V3)
- Ehrlichia canis (strain Jake): folD (Q3YRE3)
- Ehrlichia chaffeensis (strain ATCC CRL-10679 / Arkansas): folD (Q2GHD8)
- Ehrlichia ruminantium (strain Gardel): folD (Q5FG00)
- Ehrlichia ruminantium (strain Welgevonden): folD (Q5HAK8)
- Ehrlichia sennetsu (strain ATCC VR-367 / Miyayama) (Neorickettsia sennetsu): folD (Q2GCV3)
- Elusimicrobium minutum (strain Pei191): folD (B2KB67)
- Enterobacter sp. (strain 638): folD (A4W7J0)
- Enterococcus faecalis (strain ATCC 700802 / V583): folD (Q836W7)
- Erwinia tasmaniensis (strain DSM 17950 / CFBP 7177 / CIP 109463 / NCPPB 4357 / Et1/99): folD (B2VBD1)
- Erythrobacter litoralis (strain HTCC2594): folD (Q2N7E3)
- Escherichia coli (strain 55989 / EAEC): folD (B7L7F6)
- Escherichia coli (strain ATCC 8739 / DSM 1576 / NBRC 3972 / NCIMB 8545 / WDCM 00012 / Crooks): folD (B1IZ72)
- Escherichia coli (strain K12 / DH10B): folD (B1XGC7)
- Escherichia coli (strain K12 / MC4100 / BW2952): folD (C4ZUX7)
- Escherichia coli (strain K12): folD (P24186)
- Escherichia coli (strain SE11): folD (B6I0H4)
- Escherichia coli (strain SMS-3-5 / SECEC): folD (B1LKE8)
- Escherichia coli (strain UTI89 / UPEC): folD (Q1RF04)
- Escherichia coli O127:H6 (strain E2348/69 / EPEC): folD (B7UKK6)
- Escherichia coli O139:H28 (strain E24377A / ETEC): folD (A7ZIT8)
- Escherichia coli O157:H7: folD (Q8XCT6)
- Escherichia coli O157:H7 (strain EC4115 / EHEC): folD (B5YPP4)
- Escherichia coli O17:K52:H18 (strain UMN026 / ExPEC): folD (B7N983)
- Escherichia coli O1:K1 / APEC: folD (A1A8J4)
- Escherichia coli O45:K1 (strain S88 / ExPEC): folD (B7ME52)
- Escherichia coli O6:H1 (strain CFT073 / ATCC 700928 / UPEC): folD (Q8FK41)
- Escherichia coli O6:K15:H31 (strain 536 / UPEC): folD (Q0TKB2)
- Escherichia coli O7:K1 (strain IAI39 / ExPEC): folD (B7NL23)
- Escherichia coli O8 (strain IAI1): folD (B7M4N2)
- Escherichia coli O81 (strain ED1a): folD (B7MRJ2)
- Escherichia coli O9:H4 (strain HS): folD (A7ZXI3)
- Escherichia fergusonii (strain ATCC 35469 / DSM 13698 / CCUG 18766 / IAM 14443 / JCM 21226 / LMG 7866 / NBRC 102419 / NCTC 12128 / CDC 0568-73): folD (B7LJI7)
- Exiguobacterium artemiae (strain DSM 17290 / CCUG 55495 / CIP 109462 / JCM 13490 / 255-15) (Exiguobacterium sibiricum): folD (B1YLQ1)
- Exiguobacterium sp. (strain ATCC BAA-1283 / AT1b): folD (C4L3F6)
- Fervidobacterium nodosum (strain ATCC 35602 / DSM 5306 / Rt17-B1): folD (A7HMQ2)
- Flavobacterium johnsoniae (strain ATCC 17061 / DSM 2064 / JCM 8514 / BCRC 14874 / CCUG 350202 / NBRC 14942 / NCIMB 11054 / UW101) (Cytophaga johnsonae): folD (A5FNE3)
- Flavobacterium psychrophilum (strain ATCC 49511 / DSM 21280 / CIP 103535 / JIP02/86): folD (A6GZM5)
- Francisella philomiragia subsp. philomiragia (strain ATCC 25017 / CCUG 19701 / FSC 153 / O#319-036): folD (B0U009)
- Francisella tularensis subsp. holarctica (strain FTNF002-00 / FTA): folD (A7NA91)
- Francisella tularensis subsp. holarctica (strain LVS): folD (Q2A535)
- Francisella tularensis subsp. holarctica (strain OSU18): folD (Q0BNF1)
- Francisella tularensis subsp. mediasiatica (strain FSC147): folD (B2SF67)
- Francisella tularensis subsp. novicida (strain ATCC 15482 / CCUG 33449 / U112): folD (A0Q505)
- Francisella tularensis subsp. tularensis (strain FSC 198): folD (Q14HV5)
- Francisella tularensis subsp. tularensis (strain SCHU S4 / Schu 4): folD (Q5NGF3)
- Francisella tularensis subsp. tularensis (strain WY96-3418): folD (A4IYR4)
- Frankia alni (strain DSM 45986 / CECT 9034 / ACN14a): folD1 (Q0RNE2), folD2 (Q0RI14)
- Frankia casuarinae (strain DSM 45818 / CECT 9043 / HFP020203 / CcI3): folD1 (Q2JCX4), folD2 (Q2J9L3)
- Fusobacterium nucleatum subsp. nucleatum (strain ATCC 25586 / DSM 15643 / BCRC 10681 / CIP 101130 / JCM 8532 / KCTC 2640 / LMG 13131 / VPI 4355): folD (Q8RDM4)
- Geobacillus kaustophilus (strain HTA426): folD (Q75TC1)
- Geobacillus thermodenitrificans (strain NG80-2): folD (A4IQS0)
- Geobacter metallireducens (strain ATCC 53774 / DSM 7210 / GS-15): folD1 (Q39Z32), folD2 (Q39WH4)
- Geobacter sulfurreducens (strain ATCC 51573 / DSM 12127 / PCA): folD1 (Q74GN1), folD2 (Q74EU7)
- Geotalea daltonii (strain DSM 22248 / JCM 15807 / FRC-32) (Geobacter daltonii): folD (B9M769)
- Geotalea uraniireducens (strain Rf4) (Geobacter uraniireducens): folD (A5GAM5)
- Glaesserella parasuis serovar 5 (strain SH0165) (Haemophilus parasuis): folD (B8F605)
- Gloeobacter violaceus (strain ATCC 29082 / PCC 7421): folD (Q7NJE8)
- Gloeothece citriformis (strain PCC 7424) (Cyanothece sp. (strain PCC 7424)): folD (B7KEP3)
- Gluconacetobacter diazotrophicus (strain ATCC 49037 / DSM 5601 / CCUG 37298 / CIP 103539 / LMG 7603 / PAl5): folD (A9HEL1)
- Gluconobacter oxydans (strain 621H) (Gluconobacter suboxydans): folD (Q5FST0)
- Haemophilus ducreyi (strain 35000HP / ATCC 700724): folD (Q7VM86)
- Haemophilus influenzae (strain 86-028NP): folD (Q4QMI7)
- Haemophilus influenzae (strain ATCC 51907 / DSM 11121 / KW20 / Rd): folD (P44313)
- Haemophilus influenzae (strain PittEE): folD (A5UAS4)
- Haemophilus influenzae (strain PittGG): folD (A5UHL4)
- Hahella chejuensis (strain KCTC 2396): folD (Q2SK39)
- Halalkalibacterium halodurans (strain ATCC BAA-125 / DSM 18197 / FERM 7344 / JCM 9153 / C-125) (Bacillus halodurans): folD (Q9K966)
- Haloarcula marismortui (strain ATCC 43049 / DSM 3752 / JCM 8966 / VKM B-1809) (Halobacterium marismortui): folD1 (Q5V3D9), folD2 (Q5V630)
- Halobacterium salinarum (strain ATCC 700922 / JCM 11081 / NRC-1) (Halobacterium halobium): folD (Q9HPY4)
- Haloquadratum walsbyi (strain DSM 16790 / HBSQ001): folD (Q18GK1)
- Halorhodospira halophila (strain DSM 244 / SL1) (Ectothiorhodospira halophila (strain DSM 244 / SL1)): folD (A1WUN4)
- Halothermothrix orenii (strain H 168 / OCM 544 / DSM 9562): folD (B8D2H8)
- Hamiltonella defensa subsp. Acyrthosiphon pisum (strain 5AT): folD (C4K7E4)
- Helicobacter acinonychis (strain Sheeba): folD (Q17W13)
- Helicobacter hepaticus (strain ATCC 51449 / 3B1): folD (Q7VGF6)
- Helicobacter pylori (strain ATCC 700392 / 26695) (Campylobacter pylori): folD (P56467)
- Helicobacter pylori (strain HPAG1): folD (Q1CTU9)
- Helicobacter pylori (strain J99 / ATCC 700824) (Campylobacter pylori J99): folD (Q9ZLQ4)
- Heliobacterium modesticaldum (strain ATCC 51547 / Ice1): folD (B0TFC9)
- Herminiimonas arsenicoxydans: folD (A4G352)
- Herpetosiphon aurantiacus (strain ATCC 23779 / DSM 785 / 114-95): folD (A9AZP9)
- Histophilus somni (strain 129Pt) (Haemophilus somnus): folD (Q0I3S5)
- Histophilus somni (strain 2336) (Haemophilus somnus): folD (B0USU2)
- Homo sapiens (Human): MTHFD1 (P11586), MTHFD2L (Q9H903)
- Hydrogenobaculum sp. (strain Y04AAS1): folD (B4U8W9)
- Hydrogenovibrio crunogenus (strain DSM 25203 / XCL-2) (Thiomicrospira crunogena): folD1 (Q31HQ4), folD2 (Q31FY5)
- Hyphomonas neptunium (strain ATCC 15444): folD (Q0BX67)
- Idiomarina loihiensis (strain ATCC BAA-735 / DSM 15497 / L2-TR): folD (Q5QWH6)
- Jannaschia sp. (strain CCS1): folD (Q28TR2)
- Janthinobacterium sp. (strain Marseille) (Minibacterium massiliensis): folD (A6SVR5)
- Kineococcus radiotolerans (strain ATCC BAA-149 / DSM 14245 / SRS30216): folD (A6WF54)
- Klebsiella pneumoniae subsp. pneumoniae (strain ATCC 700721 / MGH 78578): folD (A6T5R4)
- Klebsiella variicola (strain 342) (Klebsiella pneumoniae): folD (B5Y0K4)
- Kocuria rhizophila (strain ATCC 9341 / DSM 348 / NBRC 103217 / DC2201): folD (B2GM30)
- Koribacter versatilis (strain Ellin345): folD (Q1II76)
- Kosmotoga olearia (strain ATCC BAA-1733 / DSM 21960 / TBF 19.5.1): folD (C5CI88)
- Lachnoclostridium phytofermentans (strain ATCC 700394 / DSM 18823 / ISDg) (Clostridium phytofermentans): folD (A9KLS3)
- Lacticaseibacillus casei (strain BL23) (Lactobacillus casei): folD (B3WEY4)
- Lacticaseibacillus paracasei (strain ATCC 334 / BCRC 17002 / CCUG 31169 / CIP 107868 / KCTC 3260 / NRRL B-441) (Lactobacillus paracasei): folD (Q038F9)
- Lactiplantibacillus plantarum (strain ATCC BAA-793 / NCIMB 8826 / WCFS1) (Lactobacillus plantarum): folD (Q88WM8)
- Lactobacillus acidophilus (strain ATCC 700396 / NCK56 / N2 / NCFM): folD (Q5FJG5)
- Lactobacillus delbrueckii subsp. bulgaricus (strain ATCC 11842 / DSM 20081 / BCRC 10696 / JCM 1002 / NBRC 13953 / NCIMB 11778 / NCTC 12712 / WDCM 00102 / Lb 14): folD (Q1G9H1)
- Lactobacillus delbrueckii subsp. bulgaricus (strain ATCC BAA-365 / Lb-18): folD (Q049N0)
- Lactobacillus gasseri (strain ATCC 33323 / DSM 20243 / BCRC 14619 / CIP 102991 / JCM 1131 / KCTC 3163 / NCIMB 11718 / NCTC 13722 / AM63): folD (Q044I0)
- Lactobacillus helveticus (strain DPC 4571): folD1 (A8YVX0)
- Lactobacillus johnsonii (strain CNCM I-12250 / La1 / NCC 533): folD1 (Q74J95), folD2 (Q74IM0)
- Lactococcus lactis subsp. cremoris (strain MG1363): folD (A2RLU5)
- Lactococcus lactis subsp. cremoris (strain SK11): folD (Q030A3)
- Lactococcus lactis subsp. lactis (strain IL1403) (Streptococcus lactis): folD (Q9CH85)
- Laribacter hongkongensis (strain HLHK9): folD (C1D5X9)
- Latilactobacillus sakei subsp. sakei (strain 23K) (Lactobacillus sakei subsp. sakei): folD (Q38XU9)
- Lawsonia intracellularis (strain PHE/MN1-00): folD (Q1MPZ8)
- Legionella pneumophila (strain Corby): folD (A5IBF0)
- Legionella pneumophila (strain Lens): folD (Q5WX38)
- Legionella pneumophila (strain Paris): folD (Q5X5Q9)
- Legionella pneumophila subsp. pneumophila (strain Philadelphia 1 / ATCC 33152 / DSM 7513): folD (Q5ZVZ1)
- Leifsonia xyli subsp. xyli (strain CTCB07): folD (Q6ADF1)
- Leptospira biflexa serovar Patoc (strain Patoc 1 / ATCC 23582 / Paris): folD (B0SRN4)
- Leptospira biflexa serovar Patoc (strain Patoc 1 / Ames): folD (B0S8U6)
- Leptospira borgpetersenii serovar Hardjo-bovis (strain JB197): folD (Q04SB2)
- Leptospira borgpetersenii serovar Hardjo-bovis (strain L550): folD (Q050D8)
- Leptospira interrogans serogroup Icterohaemorrhagiae serovar Lai (strain 56601): folD (Q8F523)
- Leptospira interrogans serogroup Icterohaemorrhagiae serovar copenhageni (strain Fiocruz L1-130): folD (Q72QT3)
- Leuconostoc citreum (strain KM20): folD (B1N044)
- Leuconostoc mesenteroides subsp. mesenteroides (strain ATCC 8293 / DSM 20343 / BCRC 11652 / CCM 1803 / JCM 6124 / NCDO 523 / NBRC 100496 / NCIMB 8023 / NCTC 12954 / NRRL B-1118 / 37Y): folD (Q03YZ6)
- Levilactobacillus brevis (strain ATCC 367 / BCRC 12310 / CIP 105137 / JCM 1170 / LMG 11437 / NCIMB 947 / NCTC 947) (Lactobacillus brevis): folD (Q03RR1)
- Ligilactobacillus salivarius (strain UCC118) (Lactobacillus salivarius): folD (Q1WUJ3)
- Limosilactobacillus fermentum (strain NBRC 3956 / LMG 18251) (Lactobacillus fermentum): folD (B2GD67)
- Limosilactobacillus reuteri (strain DSM 20016) (Lactobacillus reuteri): folD (A5VKR7)
- Limosilactobacillus reuteri subsp. reuteri (strain JCM 1112) (Lactobacillus reuteri): folD (B2G850)
- Listeria innocua serovar 6a (strain ATCC BAA-680 / CLIP 11262): folD (Q92BZ4)
- Listeria monocytogenes serotype 4a (strain HCC23): folD (B8DFW8)
- Listeria monocytogenes serotype 4b (strain CLIP80459): folD (C1L2R6)
